Organism: Streptococcus pyogenes serotype M12 (strain MGAS2096)

Member: Beta-ketoacyl-[acyl-carrier-protein] synthase III, gene fabH (MGAS2096_Spy1522), UniProt Q1JA87, EC 2.3.1.180
  malonyl-[ACP] + acetyl-CoA + H(+) = 3-oxobutanoyl-[ACP] + CO2 + CoA [RHEA:12080]
  Location: Cytoplasm
  Function: Catalyzes the condensation reaction of fatty acid synthesis by the addition to an acyl acceptor of two carbons from malonyl-ACP. Catalyzes the first condensation reaction which initiates fatty acid synthesis and may therefore play a role in governing the total rate of fatty acid production. Possesses both acetoacetyl-ACP synthase and acetyl transacylase activities. Its substrate specificity determines the biosynthesis of branched-chain and/or straight-chain of fatty acids.
  Evidence for the pathway: by sequence model

Pathway: fatty acid biosynthesis (lipid metabolism) in Streptococcus pyogenes serotype M12 (strain MGAS2096).
